MNXR111101: typhasterol,NADPH:oxygen oxidoreductase (2alpha-hydroxylating)

Reaction: H(+) + O2 + NADPH + Typhasterol = NADP(+) + Castasterone + H2O
Mass and charge balanced.
EC numbers: 1.14.-.-

The same reaction in each source database:
- KEGG R07470 (typhasterol,NADPH:oxygen oxidoreductase (2alpha-hydroxylating)): Typhasterol + NADPH + H+ + Oxygen <=> Castasterone + NADP+ + H2O
